Pathway figure: Prognostic and clinicopathological insights of phosphodiesterase 9A gene as novel biomarker in human colorectal cancer
Paper: Prognostic and clinicopathological insights of phosphodiesterase 9A gene as novel biomarker in human colorectal cancer. Tasmina Ferdous Susmi, et al. BMC Cancer. 2021;21:577. PMC8136133, F11
Candidate Homo sapiens genes, from OCR of the figure and alias matching: PDE1A, PDE11A, CS, POU2F1, GUCY2D, GUCY2F, GUCY1A2, PRKG2, PDE5A, KCNMB4, GUCA1B, GUCA1C, MAPK14, GUCA1A, NPR2, NPPC, NOS1, KCNMB3, PDE6G, ADCY10, NPR1, ADCY5, NPPA, MTNR1B, NOS2, GNAS, GNAL, GIPR
Candidate Mus musculus genes, from OCR of the figure and alias matching: Pde1a, Pde11a, Cs, Pou2f1, Gucy2d, Pde10a, Pde3b, Pde7a, Pde3a, Gucy2f, Gucy1a2, Prkg2, Pde5a, Pde6b, Kcnmb4, Pde6a, Guca1b, Mapk14, Guca1a, Npr2, Pde2a, Nppc, Nos1, Kcnmb3, Pde6g, Adcy10, Npr1, Adcy5, Nppa, Mtnr1b, Pde9a, Nos2, Gnas, Gnal, Gipr

Caption: a Interaction network of PDE9A gene derived from GeneMANIA. GeneMANIA shows the interactions for genes linked with each other according to physical interaction, genetic interactions, co-expression, pathway, co-localization, and shared protein domain. b Protein-protein interaction network for PDE9A gene from STRING database. The interaction network shows that these 20 proteins significantly interact with PDE9A. According to the website, colored nodes represent query proteins and first shell of interactors; white nodes represent second shell of interactors; empty nodes represent proteins of unknown 3D structure; filled nodes represent some 3D structure is known or predicted
